Rho GTPase-activating protein 30
KEGG ortholog K20645
Symbol: ARHGAP30

## Functional classification
  KEGG Orthology (KO) > Brite Hierarchies > Protein families: genetic information processing > Membrane trafficking
  Membrane trafficking > Others > Rho GTPase associated proteins > Rho GTPase-activating proteins

## Genes in model organisms
  Homo sapiens (human): ARHGAP30
  Mus musculus (house mouse): Arhgap30
  Rattus norvegicus (rat): Arhgap30
  Danio rerio (zebrafish): arhgap30

## Cross-references
  GO: 0005096

## References
  Naji L et al. ARHGAP30 is a Wrch-1-interacting protein involved in actin dynamics and cell adhesion. Biochem Biophys Res Commun 409:96-102 (2011) doi:10.1016/j.bbrc.2011.04.116
